Glutamate-gated ion channel (TC 1.A.10.1)
Organism: Homo sapiens
Source: UniProt family, family

Members (18):
- GRIA1, GRIA2, GRIA3, GRIA4, GRID1, GRID2, GRIK1, GRIK2, GRIK3, GRIK4, GRIK5, GRIN1, GRIN2A, GRIN2B, GRIN2C, GRIN2D, GRIN3A, GRIN3B